Pathway figure: Simplified scheme of monolignol synthesis pathway in conifers
Paper: Biosynthesis and Metabolic Fate of Phenylalanine in Conifers. María B. Pascual, et al. Front Plant Sci. 2016;7:1030. PMC4942462, FIGURE 3

Caption: Simplified scheme of monolignol synthesis pathway in conifers. Thick arrows highlight the route channeling the higher amount of carbon in conifers, the synthesis of coniferyl alcohol. The gray and discontinued arrows highlight the sinapyl alcohol synthesis that does occur in conifers because of the lack a gene encoding the F5H enzyme. Asterisk highlights the lack of F5H enzyme in conifers. Phenylalanine ammonia-lyase (PAL), cinnamate 4-hydroxylase (C4H), 4-coumarate:CoA ligase (4CL), cinnamoyl-CoA reductase (CCR), cinnamyl-alcohol dehydrogenase (CAD), shikimate O-hydroxycinnamoyltransferase (HCT), p-coumarate 3-hydroxylase (C3H), caffeoyl-CoA O-methyltransferase (CCoAOMT), ferulic acid 5-hydroxylase/coniferaldehyde 5-hydroxylase (F5H), and caffeic acid 3-O-methyltransferase (COMT).
